Organism: Homo sapiens
Source: PhosphoSitePlus disease-associated sites

Proteins with increased modification (9):
- CASP8 (caspase 8): Y380-p increased; PMID 16619028
- ELAVL1 (ELAV like RNA binding protein 1): S318-p increased; PMID 21310943
- ELK1 (ETS transcription factor ELK1): T417-p increased; PMID 23114923
- H3C1 (H3 clustered histone 1): S10-p increased; PMID 12234980
- LEPR (leptin receptor): Y1141-p increased; PMID 21166956
- MELK (maternal embryonic leucine zipper kinase): S171-p increased; T167-p increased; PMID 29783958
- STAT3 (signal transducer and activator of transcription 3): Y705-p increased; PMID 21166956
- STRAP (serine/threonine kinase receptor associated protein): T175-p increased; S179-p increased; PMID 29783958
- TOP1 (DNA topoisomerase I): S506-p increased; PMID 26248194

Proteins with decreased modification (1):
- PRKAA1 (protein kinase AMP-activated catalytic subunit alpha 1): T183-p decreased; PMID 25679763

Proteins with changes both ways (1):
- SRC (SRC proto-oncogene, non-receptor tyrosine kinase): Y419-p increased (colon adenocarcinoma); Y530-p decreased; PMID 17148760, 17974954

Disease: colorectal carcinoma
